MNXR206879: reaction in the MetaNetX namespace

Reaction: diglyceride (MNXM1560580) + Sm (D18:1/18:0), Sphingomyelin (MNXM1560752) = N-acylsphingosine (MNXM1563937) + Phosphatidylcholine (MNXM1564056)
Not balanced or not checked.
Compounds:
- diglyceride (MNXM1560580; vmhM:dag_hs), C47H68O5, charge 0, SMILES CCC=CCC=CCC=CCC=CCC=CCC=CCCC(=O)OCC(CO)OC(=O)CCC=CCC=CCC=CCC=CCC=CCC=CCC
- Sm (D18:1/18:0), Sphingomyelin (MNXM1560752; vmhM:sphmyln18118_hs), C41H84N2O6P, charge 1, SMILES CCCCCCCCCCCCCC=CC(O)C(COP(=O)(O)OCC[N+](C)(C)C)N=C(O)CCCCCCCCCCCCCCCCC
- N-acylsphingosine (MNXM1563937; vmhM:crm_hs), C19H36NO3*, charge 0, SMILES [*]C(=O)N[C@@H](CO)[C@H](O)/C=C/CCCCCCCCCCCCC
- Phosphatidylcholine (MNXM1564056; vmhM:pchol_hs), C10H18NO8P*2, charge 0, SMILES [*]C(=O)OCC(COP(=O)([O-])OCC[N+](C)(C)C)OC([*])=O

The same reaction in each source database:
- VMH SMS6: Phosphatidylcholine + N-acylsphingosine => diglyceride + Sm (D18:1/18:0), Sphingomyelin
